Organism: Homo sapiens

Regulation collected from pathway and interaction resources:
SEMA3F (Semaphorin-3F) acts on [this complex] [CellChatDB, HPMR; PMID 27533782, 15721238, 19887479, 26633812, 9883722]
SEMA3G (Semaphorin-3G) acts on [this complex] [CellChatDB, Cellinker; PMID 27533782, 19887479, 26633812]
SEMA3B (Semaphorin-3B) acts on [this complex] [CellChatDB, Cellinker; PMID 27533782, 19887479]
SEMA3D (Semaphorin-3D) acts on [this complex] [CellChatDB, Cellinker; PMID 27533782, 19887479]
SEMA3C (Semaphorin-3C) acts on [this complex] [CellChatDB, Cellinker; PMID 27533782]

Intercellular roles and location: adhesion, cell adhesion, cell surface, cell surface ligand, extracellular, intracellular, plasma membrane, plasma membrane transmembrane, receptor, transmembrane

Target: NRP2+PLXNA4
Identifier: complex of O60462_Q9HCM2